1-(5-chloro-2,4-dimethoxyphenyl)-3-(5-methylisoxazol-3-yl)urea
Mus musculus, Comparative Toxicogenomics Database, MeSH C508388

Effects on cell and tissue processes:
- 1-(5-chloro-2,4-dimethoxyphenyl)-3-(5-methylisoxazol-3-yl)urea results in decreased behavioral response to formalin induced pain, in Foot (PMID 28606623)
